nicotine dehydrogenase subunit A
KEGG ortholog K19818
Symbol: ndhA
EC: 1.5.99.4

## Reactions catalysed
  Nicotine + Acceptor + H2O <=> (S)-6-Hydroxynicotine + Reduced acceptor (R02860)
  (R)-Nicotine + Acceptor + H2O <=> (R)-6-Hydroxynicotine + Reduced acceptor (R07946)

## Pathways
  Nicotinate and nicotinamide metabolism (map00760)
  Metabolic pathways (map01100)
  Microbial metabolism in diverse environments (map01120)

## Modules
  Nicotine degradation, pyridine pathway, nicotine => 2,6-dihydroxypyridine/succinate semialdehyde (M00810)

## Functional classification
  Enzymes > 1. Oxidoreductases > 1.5  Acting on the CH-NH group of donors > 1.5.99  With unknown physiological acceptors > 1.5.99.4  nicotine 6-hydroxylase

## Cross-references
  GO: 0018535

## References
  Grether-Beck S et al. Structural analysis and molybdenum-dependent expression of the pAO1-encoded nicotine dehydrogenase genes of Arthrobacter nicotinovorans. Mol Microbiol 13:929-36 (1994) PMID:7815950
